Reaction class: C1c-C2c:*-*:C1b+C6a+N1a-C1b+C6a+N2a; N1a-N2a:*-*:C1c-C2c
KEGG reaction class RC02566 (atom-type changes at the reaction centre, the different atoms and the matched atoms)

[Substrate-product pairs]
L-Glutamate / 2-Iminoglutarate
L-Aspartate / Iminoaspartate
D-Arginine / Iminoarginine
7-Chloro-L-tryptophan / 2-Imino-3-(7-chloroindol-3-yl)propanoate
L-Tryptophan / IPA imine

[Reactions]
L-Glutamate + NAD+ <=> 2-Iminoglutarate + NADH + H+ (R13714)
L-Glutamate + NADP+ <=> 2-Iminoglutarate + NADPH + H+ (R13716)
L-Aspartate + Oxygen <=> Iminoaspartate + Hydrogen peroxide (R00481)
D-Arginine + Acceptor <=> Iminoarginine + Reduced acceptor (R11016)
L-Aspartate + NAD+ <=> Iminoaspartate + NADH + H+ (R07410)
L-Aspartate + NADP+ <=> Iminoaspartate + NADPH + H+ (R07407)
7-Chloro-L-tryptophan + Oxygen <=> 2-Imino-3-(7-chloroindol-3-yl)propanoate + Hydrogen peroxide (R09560)
L-Tryptophan + Oxygen <=> IPA imine + Hydrogen peroxide (R11119)

[Pathways]
Staurosporine biosynthesis (rn00404)
Glyoxylate and dicarboxylate metabolism (rn00630)
Nicotinate and nicotinamide metabolism (rn00760)
Metabolic pathways (rn01100)
Biosynthesis of secondary metabolites (rn01110)
Microbial metabolism in diverse environments (rn01120)
Biosynthesis of cofactors (rn01240)

[Orthologs]
glutamate dehydrogenase [EC:1.4.1.2] (K00260)
glutamate dehydrogenase (NADP+) [EC:1.4.1.4] (K00262)
L-aspartate oxidase [EC:1.4.3.16] (K00278)
aspartate dehydrogenase [EC:1.4.1.21] (K06989)
glutamate dehydrogenase [EC:1.4.1.2] (K15371)
7-chloro-L-tryptophan oxidase [EC:1.4.3.23] (K19884)
tryptophan oxidase StaO [EC:1.4.3.-] (K20075)
tryptophan oxidase VioA [EC:1.4.3.-] (K20086)
iminosuccinate reductase [EC:1.4.1.29] (K28178)
